Pathway: glycolysis
Organism: Porphyra purpurea (Red seaweed) (Ulva purpurea)

Class: Carbohydrate degradation

Sub-pathway: pyruvate from D-glyceraldehyde 3-phosphate
Step 3 of 5: 2,3-bisphosphoglycerate-independent phosphoglycerate mutase, gene gpmI, UniProt P51379, EC 5.4.2.12
  (2R)-2-phosphoglycerate = (2R)-3-phosphoglycerate [RHEA:15901]
  Cofactors: Mn(2+)
  Location: Plastid, chloroplast
  Evidence for the pathway: by sequence model
